Thrombin
Homo sapiens, Comparative Toxicogenomics Database, MeSH D013917

Thrombin results in increased phosphorylation of protein:
- MAPK1, MAPK3, SMAD2 (PMID 36430902)

Thrombin results in increased expression of mRNA:
- CHST11, CHSY1 (PMID 36430902)

Thrombin results in increased expression of protein:
- PPBP (PMID 15316029)

Interactions in context:
- FR900359 inhibits the reaction [Thrombin results in increased expression of CHST11 mRNA] (PMID 36430902)
- GNAQ protein affects the reaction [Thrombin results in increased expression of CHST11 mRNA] (PMID 36430902)
- FR900359 inhibits the reaction [Thrombin results in increased expression of CHSY1 mRNA] (PMID 36430902)
- GNAQ protein affects the reaction [Thrombin results in increased expression of CHSY1 mRNA] (PMID 36430902)
- Thrombin binds to and results in increased activity of [F2R protein binds to F2RL3 protein] (PMID 16505172)
- FR900359 inhibits the reaction [Thrombin results in increased phosphorylation of MAPK1 protein] (PMID 36430902)
- RTKI cpd inhibits the reaction [Thrombin results in increased phosphorylation of MAPK1 protein] (PMID 36430902)
- FR900359 inhibits the reaction [Thrombin results in increased phosphorylation of MAPK3 protein] (PMID 36430902)
- RTKI cpd inhibits the reaction [Thrombin results in increased phosphorylation of MAPK3 protein] (PMID 36430902)
- 4-(5-benzo(1,3)dioxol-5-yl-4-pyridin-2-yl-1H-imidazol-2-yl)benzamide inhibits the reaction [Thrombin results in increased phosphorylation of SMAD2 protein] (PMID 36430902)
- FR900359 inhibits the reaction [Thrombin results in increased phosphorylation of SMAD2 protein] (PMID 36430902)

Effects on cell and tissue processes:
- [Copper co-treated with Mercury co-treated with Manganese] affects the reaction [Thrombin results in increased blood coagulation, fibrin clot formation], in Blood Platelets (PMID 30537864)
- [Copper Sulfate results in increased abundance of Copper] affects the reaction [Thrombin results in increased blood coagulation, fibrin clot formation], in Blood Platelets (PMID 30537864)
- [manganese chloride results in increased abundance of Manganese] affects the reaction [Thrombin results in increased blood coagulation, fibrin clot formation], in Blood Platelets (PMID 30537864)
- [Manganese co-treated with Copper] affects the reaction [Thrombin results in increased blood coagulation, fibrin clot formation], in Blood Platelets (PMID 30537864)
- [Mercuric Chloride results in increased abundance of Mercury] affects the reaction [Thrombin results in increased blood coagulation, fibrin clot formation], in Blood Platelets (PMID 30537864)
- [Mercury co-treated with Copper] affects the reaction [Thrombin results in increased blood coagulation, fibrin clot formation], in Blood Platelets (PMID 30537864)
- [Mercury co-treated with Manganese] affects the reaction [Thrombin results in increased blood coagulation, fibrin clot formation], in Blood Platelets (PMID 30537864)
- Thrombin results in increased blood coagulation, fibrin clot formation, in Blood Platelets (PMID 30537864)
- alvocidib inhibits the reaction [Thrombin results in increased cell population proliferation], in Aorta, Myocytes, Smooth Muscle (PMID 10441105)
- Thrombin results in increased cell population proliferation, in Aorta, Myocytes, Smooth Muscle (PMID 10441105)
- FR900359 inhibits the reaction [[Thrombin affects cellular calcium ion homeostasis] which results in increased transport of Calcium], in Saphenous Vein, Myocytes, Smooth Muscle, Cells, Cultured, Intracellular Space (PMID 36430902)
- Thrombin affects cellular calcium ion homeostasis, in Saphenous Vein, Myocytes, Smooth Muscle, Cells, Cultured (PMID 36430902)
- [Thrombin affects cellular calcium ion homeostasis] which results in increased transport of Calcium, in Saphenous Vein, Myocytes, Smooth Muscle, Cells, Cultured, Intracellular Space (PMID 36430902)
- YM-254890 inhibits the reaction [[Thrombin affects cellular calcium ion homeostasis] which results in increased transport of Calcium], in Saphenous Vein, Myocytes, Smooth Muscle, Cells, Cultured, Intracellular Space (PMID 36430902)
- Thrombin inhibits the reaction [Citalopram inhibits the reaction [convulxin results in increased platelet aggregation]], in Blood Platelets (PMID 30592962)
- Thrombin results in increased platelet aggregation, in Plasma (PMID 16307468)
